Protoporphyrin-IX biosynthesis in Pseudomonas aeruginosa (strain LESB58)

Class: Porphyrin-containing compound metabolism

Sub-pathway: 5-aminolevulinate from L-glutamyl-tRNA(Glu)
Step 1 of 2: Glutamyl-tRNA reductase, gene hemA (PLES_50521), UniProt B7V0L2, EC 1.2.1.70
  (S)-4-amino-5-oxopentanoate + tRNA(Glu) + NADP(+) = L-glutamyl-tRNA(Glu) + NADPH + H(+) [RHEA:12344]
  Function: Catalyzes the NADPH-dependent reduction of glutamyl-tRNA(Glu) to glutamate 1-semialdehyde (GSA).
  Evidence for the pathway: by sequence model
Step 2 of 2: Glutamate-1-semialdehyde 2,1-aminomutase, gene hemL (PLES_09981), UniProt B7V9D9, EC 5.4.3.8
  (S)-4-amino-5-oxopentanoate = 5-aminolevulinate [RHEA:14265]
  Cofactors: pyridoxal 5'-phosphate
  Location: Cytoplasm
  Evidence for the pathway: by sequence model

Sub-pathway: coproporphyrinogen-III from 5-aminolevulinate
Step 2 of 4: Porphobilinogen deaminase, gene hemC (PLES_56541), UniProt B7V5F0, EC 2.5.1.61
  4 porphobilinogen + H2O = hydroxymethylbilane + 4 NH4(+) [RHEA:13185]
  Cofactors: dipyrromethane
  Evidence for the pathway: by sequence model
Step 4 of 4: Uroporphyrinogen decarboxylase, gene hemE (PLES_54241), UniProt B7V3C7, EC 4.1.1.37
  uroporphyrinogen III + 4 H(+) = coproporphyrinogen III + 4 CO2 [RHEA:19865]
  Location: Cytoplasm
  Evidence for the pathway: by sequence model

Sub-pathway: protoporphyrinogen-IX from coproporphyrinogen-III (O2 route)
Step 1 of 1: Oxygen-dependent coproporphyrinogen-III oxidase, gene hemF (PLES_00231), UniProt B7V0Q9, EC 1.3.3.3
  coproporphyrinogen III + O2 + 2 H(+) = protoporphyrinogen IX + 2 CO2 + 2 H2O [RHEA:18257]
  Cofactors: a divalent metal cation
  Location: Cytoplasm
  Evidence for the pathway: by sequence model
